trehalose degradation V

6 reactions in ModelSEED biochemistry, ordered through shared intermediates.

1. ATP:beta-D-glucose 6-phosphotransferase (rxn01169): ATP + beta-D-Glucose <=> ADP + H+ + beta-D-Glucose 6-phosphate. EC 2.7.1.1, 2.7.1.2; dG'0 -3.3 +/- 0.3 kcal/mol (openTECR)
2. alpha,alpha-trehalose:phosphate alpha-D-glucosyltransferase (rxn05026): Phosphate + TRHL <=> D-Glucose + Glucose-1-phosphate. EC 2.4.1.231; dG'0 1.3 +/- 0.6 kcal/mol (openTECR)
3. ATP:D-glucose 6-phosphotransferase (rxn00216): ATP + D-Glucose <=> ADP + H+ + D-glucose-6-phosphate. EC 2.7.1.1, 2.7.1.2; dG'0 -3.3 +/- 0.3 kcal/mol (openTECR)
4. alpha-D-Glucose 1-phosphate 1,6-phosphomutase (rxn00704): Glucose-1-phosphate <=> D-glucose-6-phosphate. EC 5.4.2.2, 5.4.2.5; dG'0 -1.7 +/- 0.6 kcal/mol (openTECR)
5. alpha,alpha-trehalose:phosphate alpha-D-glucosyltransferase (rxn39802): Phosphate + TRHL <=> Glucose-1-phosphate + alpha-D-Glucose. EC 2.4.1.231; dG'0 1.3 +/- 0.6 kcal/mol (openTECR)
6. phosphoglucose mutase (rxn20583): Glucose-1-phosphate <=> alpha-D-Glucose 6-phosphate. EC 5.4.2.2; dG'0 -1.7 +/- 0.6 kcal/mol (openTECR)

Classes: Trehalose Degradation; Sugar Degradation; Carbohydrate Degradation; Degradation/Utilization/Assimilation